Reaction: NAD+ + Chenodeoxycholate <-> NADH + H+ + 3alpha-Hydroxy-7-oxo-5beta-cholanate (SABIO-RK)

Bacteroides fragilis: 7alpha-hydroxysteroid dehydrogenase (EC 1.1.1.159), hdhA (Q5LA59). Source: Degradation of steroids by intestinal bacteria. II. Enzymes catalysing the oxidoreduction of the 3 alpha-, 7 alpha- and 12 alpha-hydroxyl groups in cholic acid, and the dehydroxylation of the 7-hydroxyl group (PMID 4392598).
  Chenodeoxycholate + NAD+ => 3alpha-Hydroxy-7-oxo-5beta-cholanate + NADH + H+; rate law Michaelis-Menten; pH 8.8, 22 °C; concentration(Chenodeoxycholate) 4e-05 to 0.001 M, concentration(NAD+) 0.000267 M, Km(Chenodeoxycholate) 7.4e-05 M